Organism: Prochlorococcus marinus (strain NATL2A)

Sub-pathway: L-arginine from L-ornithine and carbamoyl phosphate
Step 2 of 3: Argininosuccinate synthase, gene argG (PMN2A_1317), UniProt Q46I72, EC 6.3.4.5
  L-citrulline + L-aspartate + ATP = 2-(N(omega)-L-arginino)succinate + AMP + diphosphate + H(+) [RHEA:10932]
  Location: Cytoplasm
  Evidence for the pathway: by sequence model
Step 3 of 3: Argininosuccinate lyase, gene argH (PMN2A_1339), UniProt Q46I50, EC 4.3.2.1
  2-(N(omega)-L-arginino)succinate = fumarate + L-arginine [RHEA:24020]
  Location: Cytoplasm
  Evidence for the pathway: by sequence model

Sub-pathway: L-ornithine and N-acetyl-L-glutamate from L-glutamate and N(2)-acetyl-L-ornithine (cyclic)
Step 1 of 1: Arginine biosynthesis bifunctional protein ArgJ, gene argJ (PMN2A_1383), UniProt Q46I07, EC 2.3.1.35, 2.3.1.1
  N(2)-acetyl-L-ornithine + L-glutamate = N-acetyl-L-glutamate + L-ornithine [RHEA:15349]
  L-glutamate + acetyl-CoA = N-acetyl-L-glutamate + CoA + H(+) [RHEA:24292]
  Location: Cytoplasm
  Evidence for the pathway: by sequence model

Sub-pathway: N(2)-acetyl-L-ornithine from L-glutamate
Step 1 of 4: Arginine biosynthesis bifunctional protein ArgJ, gene argJ (PMN2A_1383), UniProt Q46I07, EC 2.3.1.35, 2.3.1.1
  N(2)-acetyl-L-ornithine + L-glutamate = N-acetyl-L-glutamate + L-ornithine [RHEA:15349]
  L-glutamate + acetyl-CoA = N-acetyl-L-glutamate + CoA + H(+) [RHEA:24292]
  Location: Cytoplasm
  Function: Catalyzes two activities which are involved in the cyclic version of arginine biosynthesis: the synthesis of N-acetylglutamate from glutamate and acetyl-CoA as the acetyl donor, and of ornithine by transacetylation between N(2)-acetylornithine and glutamate.
  Evidence for the pathway: by sequence model
Step 2 of 4: Acetylglutamate kinase, gene argB (PMN2A_1832), UniProt Q46GS3, EC 2.7.2.8
  N-acetyl-L-glutamate + ATP = N-acetyl-L-glutamyl 5-phosphate + ADP [RHEA:14629]
  Location: Cytoplasm
  Function: Catalyzes the ATP-dependent phosphorylation of N-acetyl-L-glutamate.
  Evidence for the pathway: by sequence model
Step 3 of 4: N-acetyl-gamma-glutamyl-phosphate reductase, gene argC (PMN2A_0318), UniProt Q46L18, EC 1.2.1.38
  N-acetyl-L-glutamate 5-semialdehyde + phosphate + NADP(+) = N-acetyl-L-glutamyl 5-phosphate + NADPH + H(+) [RHEA:21588]
  Location: Cytoplasm
  Function: Catalyzes the NADPH-dependent reduction of N-acetyl-5-glutamyl phosphate to yield N-acetyl-L-glutamate 5-semialdehyde.
  Evidence for the pathway: by sequence model

Pathway: L-arginine biosynthesis (amino-acid biosynthesis) in Prochlorococcus marinus (strain NATL2A).
